MNXR155344: Cyclic pyranopterin monophosphate synthase

Reaction: (8S)-3',8-cyclo-7,8-dihydroguanosine 5'-triphosphate + H2O = cyclic pyranopterin phosphate + diphosphate
Not balanced or not checked.
Compounds:
- (8S)-3',8-cyclo-7,8-dihydroguanosine 5'-triphosphate (MNXM1091745; biggM:38ch2gtp)
- H2O (WATER; mnx:WATER), H2O, charge 0, SMILES [H]O[H]
- cyclic pyranopterin phosphate (MNXM1107741; metacycM:PRECURSOR-Z), C10H11N5O7P, charge -1, SMILES NC1=NC2=C(N[C@H]3C(=O)C4OP(=O)([O-])OCC4O[C@H]3N2)C(=O)N1
- diphosphate (MNXM11; chebi:33019), HO7P2, charge -3, SMILES [H]OP(=O)([O-])OP(=O)([O-])[O-]

The same reaction in each source database:
- BiGG CPMPS_1 (Cyclic pyranopterin monophosphate synthase): Cyclic pyranopterin monophosphate + Diphosphate = H2O H2O + (8S)-3',8-cyclo-7,8-dihydroguanosine 5'-triphosphate
